Menaquinone 7 (cpd11606) in ModelSEED biochemistry

formula C46H64O2, charge 0, mass 648.0; SMILES CC(C)=CCC/C(C)=C/CC/C(C)=C/CC/C(C)=C/CC/C(C)=C/CC/C(C)=C/CC/C(C)=C/CC1=C(C)C(=O)c2ccccc2C1=O; InChIKey RAKQPZMEYJZGPI-LJWNYQGCSA-N

Synonyms: (all-E)-2-(3,7,11,15,19,23,27-heptamethyl-2,6,10,14,18,22,26-octacosahept-aenyl)-3-methyl-1,4-naphthoquinone; (all-E)-2-(3,7,11,15,19,23,27-heptamethyl-2,6,10,14,18,22,26-octacosaheptaenyl)-3-methyl-1,4-naphthalenedione; 2-[(2E,6E,10E,14E,18E,22E)-3,7,11,15,19,23,27-heptamethyloctacosa-2,6,10,14,18,22,26-heptaen-1-yl]-3-methylnaphthalene-1,4-dione; MK-7; MK7; menaquinone(7); menaquinone-7; vitamin K2(35)

MetaCyc CPD-9718; ChEBI 44245; BiGG mqn7

Formed in:
- H+ [outside] + Nitrate [inside] + mql7 [inside] <=> H2O [inside] + Nitrite [inside] + Menaquinone 7 [inside] (rxn05748, EC 1.7.99.4)
- H+ [inside] + 2 Cytochrome c3+ [inside] + mql7 [inside] <=> 3 H+ [outside] + 2 Cytochrome c2+ [inside] + Menaquinone 7 [inside] (rxn10044, EC 1.10.2.2)
- 0.5 O2 [inside] + 2 H+ [inside] + mql7 [inside] <=> H2O [inside] + 2 H+ [outside] + Menaquinone 7 [inside] (rxn10045)
- 0.5 O2 [inside] + 4 H+ [inside] + mql7 [inside] <=> H2O [inside] + 4 H+ [outside] + Menaquinone 7 [inside] (rxn10046)
- Menaquinone 7 [outside] <=> Menaquinone 7 [inside] (rxn12664)
- S-Adenosyl-L-methionine + 2dmmq7 <=> S-Adenosyl-homocysteine + H+ + Menaquinone 7 (rxn13661)
- mql7 [outside] + 2 Co3+ [inside] <=> 2 H+ [inside] + 2 Co2+ [inside] + Menaquinone 7 [outside] (rxn13678)
- 1.5 mql7 [outside] + chromate [inside] <=> H2O [inside] + 1.5 Menaquinone 7 [outside] + Cr(OH)3 [inside] (rxn13683)
- DMSO [inside] + mql7 [outside] <=> H2O [inside] + Methyl sulfide [inside] + Menaquinone 7 [outside] (rxn13692)
- 2 Fe+3 [inside] + mql7 [outside] <=> 2 H+ [inside] + 2 Fe+2 [inside] + Menaquinone 7 [outside] (rxn13702)
- Fumarate [inside] + mql7 [outside] <=> Succinate [inside] + Menaquinone 7 [outside] (rxn13706, EC 1.3.99.1)
- 2 H+ [inside] + mql7 [outside] + Manganese(IV) oxide [inside] <=> 2 H2O [inside] + Mn2+ [inside] + Menaquinone 7 [outside] (rxn13723)
- H+ [inside] + Nitrate [inside] + mql7 [outside] <=> H2O [inside] + Nitrite [inside] + Menaquinone 7 [outside] (rxn13732, EC 1.7.99.4)
- H+ [inside] + Nitrite [inside] + 3 mql7 [outside] <=> 2 H2O [inside] + NH3 [inside] + 3 Menaquinone 7 [outside] (rxn13735, EC 1.7.2.2)
- H+ [inside] + Sulfite [inside] + 3 mql7 [outside] <=> 3 H2O [inside] + H+ [outside] + H2S [inside] + 3 Menaquinone 7 [outside] (rxn13745)
- H2S2O3 [inside] + mql7 [outside] <=> H+ [inside] + Sulfite [inside] + H2S [inside] + Menaquinone 7 [outside] (rxn13749)
- 2 H+ [inside] + Tetrathionate [outside] + mql7 [inside] <=> 2 H+ [outside] + 2 H2S2O3 [outside] + Menaquinone 7 [inside] (rxn13751)
- mql7 [outside] + Uranyl [inside] <=> 2 H+ [inside] + Menaquinone 7 [outside] + Uranium dioxide [inside] (rxn13754)
- S-Adenosyl-L-methionine + DMK-7 <=> S-Adenosyl-homocysteine + H+ + Menaquinone 7 (rxn21180, EC 2.1.1.163)
- Acceptor + MKH2-7 <=> Menaquinone 7 + Donor-H2 (rxn21442)
- 2 H+ [inside] + Manganese(IV) oxide [inside] + MKH2-7 [outside] <=> 2 H2O [inside] + Mn2+ [inside] + Menaquinone 7 [outside] (rxn30551)
- Fumarate + MKH2-7 => Succinate + Menaquinone 7 (rxn50248)
Consumed in:
- Glycerol-3-phosphate + Menaquinone 7 <=> Glycerone-phosphate + mql7 (rxn05739, EC 1.1.99.5)
- NADH + H+ + Menaquinone 7 <=> NAD + mql7 (rxn05747, EC 1.6.5.2, 1.6.5.3)
- FADH2 + Menaquinone 7 <=> FAD + mql7 (rxn05749)
- NADH [inside] + 3 H+ [inside] + Menaquinone 7 [inside] <=> NAD [inside] + 2 H+ [outside] + mql7 [inside] (rxn12665)
- S-Adenosyl-L-methionine + Menaquinone 7 <=> S-Adenosyl-homocysteine + H+ + methylmenaquinone 7 (rxn13662)
- S-Dihydroorotate + Menaquinone 7 <=> Orotate + mql7 (rxn13690, EC 1.3.99.11)
- Formate [inside] + 2 H+ [outside] + Menaquinone 7 [outside] <=> CO2 [inside] + H+ [inside] + mql7 [outside] (rxn13701, EC 1.2.2.1)
- Menaquinone 7 [inside] + H2 [outside] <=> mql7 [inside] (rxn13715)
- D-Lactate + Menaquinone 7 <=> Pyruvate + mql7 (rxn13717, EC 1.1.2.4)
- L-Lactate + Menaquinone 7 <=> Pyruvate + mql7 (rxn13719, EC 1.1.2.3)
- NADH [inside] + 5 H+ [inside] + Menaquinone 7 [inside] <=> NAD [inside] + 4 H+ [outside] + mql7 [inside] (rxn13727, EC 1.6.5.3)
- L-Aspartate + Menaquinone 7 <=> Iminoaspartate + mql7 (rxn13760)
- NADPH + H+ + Menaquinone 7 <=> NADP + MKH2-7 (rxn36811, EC 1.6.5.2)
- NADH + H+ + Menaquinone 7 <=> NAD + MKH2-7 (rxn36889, EC 1.6.5.2)